Host cell processes initiated by microbe-derived NO
Microscale communication between bacterial pathogens and the host epithelium. Ann-Kathrin Mix, et al. Genes Immun. 2021;22(5-6):247-254. PMC8497271, F1

Host-adapted bacteria (such as OpaCEA-expressing N. gonorrhoeae) can intimately bind to the apical surface of mucosal epithelial cells, e.g., by engaging members of the human CEACAM family. Under low oxygen conditions, CEACAM-associated gonococci produce nitric oxide (NO) due to nitrite respiration in an anaerobic environment as found in the genital tract. The gaseous radical NO penetrates membranes and can reach the neighboring host cell cytoplasm within a micrometer distance. There, nanomolar concentrations of NO initiate a conserved eukaryotic signaling pathway involving soluble guanylate cyclase (sGC), protein kinase G, and the transcription factor CREB to upregulate CD105 expression. De novo expression of CD105, by extracting the adapter molecule zyxin from focal adhesions, leads to increased integrin activity, thereby enforcing the attachment of the infected cell to the extracellular matrix. As a consequence, exfoliation is suppressed (left side) facilitating the colonization of the mucosa. Other CEACAM-binding microbes, such as certain uropathogenic E. coli, might also be able to trigger this process (middle). In contrast, microbes, which are not able to trigger this process, stimulate epithelial exfoliation and tissue renewal (right side).

Text mining of the figure suggests these Homo sapiens genes: CEACAM5, CEACAM3, PSG2, SGCB, GUCY1A2, GUCY1A1, GUCY1B1, GUCY1B2, PRKG1, CREB1, CREB3, CREB5, CREB3L1, CREB3L2, CREB3L3, CREB3L4, CREM, ATF1, ATF2
